9-1-1 complex

Organism: Homo sapiens

Subunits:
Checkpoint protein HUS1 (HUS1, UniProt O60921). Component of the 9-1-1 cell-cycle checkpoint response complex that plays a major role in DNA repair. The 9-1-1 complex is recruited to DNA lesion upon damage by the RAD17-replication factor C (RFC) clamp loader complex. Acts then as a sliding clamp platform on DNA for several proteins involved in long-patch base excision repair (LP-BER). The 9-1-1 complex stimulates DNA polymerase beta (POLB) activity by increasing its affinity for the 3'-OH end of the primer-template and stabilizes POLB to those sites where LP-BER proceeds; endonuclease FEN1 cleavage activity on substrates with double, nick, or gap flaps of distinct sequences and lengths; and DNA ligase I (LIG1) on long-patch base excision repair substrates. The 9-1-1 complex is necessary for the recruitment of RHNO1 to sites of double-stranded breaks (DSB) occurring during the S phase.
Cell cycle checkpoint protein RAD1 (RAD1, UniProt O60671), EC 3.1.11.2. Component of the 9-1-1 cell-cycle checkpoint response complex that plays a major role in DNA repair. The 9-1-1 complex is recruited to DNA lesion upon damage by the RAD17-replication factor C (RFC) clamp loader complex. Acts then as a sliding clamp platform on DNA for several proteins involved in long-patch base excision repair (LP-BER). The 9-1-1 complex stimulates DNA polymerase beta (POLB) activity by increasing its affinity for the 3'-OH end of the primer-template and stabilizes POLB to those sites where LP-BER proceeds; endonuclease FEN1 cleavage activity on substrates with double, nick, or gap flaps of distinct sequences and lengths; and DNA ligase I (LIG1) on long-patch base excision repair substrates. The 9-1-1 complex is necessary for the recruitment of RHNO1 to sites of double-stranded breaks (DSB) occurring during the S phase. Isoform 1 possesses 3'->5' double stranded DNA exonuclease activity.
Cell cycle checkpoint control protein RAD9A (RAD9A, UniProt Q99638), EC 3.1.11.2. Component of the 9-1-1 cell-cycle checkpoint response complex that plays a major role in DNA repair. The 9-1-1 complex is recruited to DNA lesion upon damage by the RAD17-replication factor C (RFC) clamp loader complex. Acts then as a sliding clamp platform on DNA for several proteins involved in long-patch base excision repair (LP-BER). The 9-1-1 complex stimulates DNA polymerase beta (POLB) activity by increasing its affinity for the 3'-OH end of the primer-template and stabilizes POLB to those sites where LP-BER proceeds; endonuclease FEN1 cleavage activity on substrates with double, nick, or gap flaps of distinct sequences and lengths; and DNA ligase I (LIG1) on long-patch base excision repair substrates. The 9-1-1 complex is necessary for the recruitment of RHNO1 to sites of double-stranded breaks (DSB) occurring during the S phase. RAD9A possesses 3'->5' double stranded DNA exonuclease activity. Its phosphorylation by PRKCD may be required for the formation of the 9-1-1 complex.